1,6-anhydro-N-acetylmuramate degradation in Bacillus cereus (strain AH820)

Class: Amino-sugar metabolism

Member: Anhydro-N-acetylmuramic acid kinase, gene anmK (BCAH820_2482), UniProt B7JNT4, EC 2.7.1.170
  1,6-anhydro-N-acetyl-beta-muramate + ATP + H2O = N-acetyl-D-muramate 6-phosphate + ADP + H(+) [RHEA:24952]
  Evidence for the pathway: by sequence model
